Sintilimab Drug Metabolism (SMP0129971)

Organism: Homo sapiens
Category: Metabolite Pathway / Metabolic

Compounds and other labels in the diagram:
Amino acids; Protein